# glycerol:NAD+ 2-oxidoreductase
KEGG reaction R01034

Equation:
Glycerol + NAD+ <=> Glycerone + NADH + H+

Compounds:
NAD+ (C00003, C21H28N7O14P2)
NADH (C00004, C21H29N7O14P2)
H+ (C00080, H)
Glycerol (C00116, C3H8O3)
Glycerone (C00184, C3H6O3)

Substrate-product pairs:
NAD+ / NADH (RC00001)
Glycerol / Glycerone (RC00029)

Pathways:
Glycerolipid metabolism (map00561)
Metabolic pathways (map01100)
Biosynthesis of secondary metabolites (map01110)

Enzymes:
glycerol dehydrogenase (EC 1.1.1.6)

Orthologs:
glycerol dehydrogenase (gldA, K00005): E. coli gldA
glycerol dehydrogenase (golD, K22251)

Cross-references:
RHEA: 13772
